senS regulon
Bacillus subtilis 168, CoryneRegNet 7

Regulator gene: BSU_08810, transcriptional regulator (repressor of ScoC)

Targets (1):
- senS (BSU_08810), transcriptional regulator (repressor of ScoC): experimental (DBTBS), PMID 2108127, 8323536
